IKK-NFkB cascade ( TNFR1 signaling pathway )
Source: INOH, through Pathway Commons. Organism: Homo sapiens.
Genes (11): CHUK, IKBKB, IKBKG, NFKB1, NFKBIA, NFKBIB, NFKBIE, RELA, RIPK1, RIPK2, RIPK3
The pairs below are inferred automatically from reactions and complexes. Any citations are for those, not for the pair itself. Where INOH names a whole class, such as kinases, every member is listed, tested or not.

Binary relations derived from the pathway's reactions:
- CHUK changes the state of NFKBIA [PMID 7479976, 7739562, 7796813, 7878466, 8550590, 8601309 and 145 more].
- IKBKB changes the state of NFKBIA [PMID 7479976, 7739562, 7796813, 7878466, 8550590, 8601309 and 151 more]; NFKBIB [PMID 9135156, 9315679, 9346485, 9721103, 9914500, 10593898 and 14 more].
- IKBKG changes the state of NFKBIA [PMID 7739562, 7878466, 8601309, 9135156, 9150141, 9252186 and 31 more].
- RIPK1 changes the state of CHUK, IKBKB [PMID 8638164, 9008162, 9430227, 9689078, 10094049, 10606001 and 31 more].
- RIPK2 changes the state of CHUK, IKBKB [PMID 8614802, 8638164, 9744859, 10094049, 10433815, 10606001 and 32 more].
- CHUK controls phosphorylation of NFKBIA [PMID 7479976, 7739562, 7796813, 7878466, 8550590, 8601309 and 138 more]; NFKBIB [PMID 8657102, 9135156, 9252186, 9315679, 9689078, 9721103 and 15 more]; NFKBIE [PMID 9135156, 9315679, 9721103, 9914500, 10593898, 11973130 and 7 more].
- IKBKB controls phosphorylation of NFKBIA [PMID 7479976, 7739562, 7796813, 7878466, 8550590, 8601309 and 144 more]; NFKBIB [PMID 9135156, 9315679, 9346485, 9721103, 9914500, 10593898 and 14 more]; NFKBIE [PMID 9135156, 9315679, 9721103, 9914500, 10593898, 11973130 and 7 more].
- IKBKG controls phosphorylation of NFKBIA [PMID 7739562, 7878466, 8601309, 9135156, 9150141, 9252186 and 25 more]; NFKBIB [PMID 9135156, 9315679, 9721103, 9914500, 10593898, 10723127 and 12 more]; NFKBIE [PMID 9135156, 9315679, 9721103, 9914500, 10593898, 11973130 and 7 more].
- Each of RIPK1, RIPK3 controls phosphorylation of CHUK, IKBKB [PMID 8638164, 9008162, 9689078, 10094049, 10606001, 10807933 and 23 more].
- RIPK2 controls phosphorylation of CHUK [PMID 15653317, 16537970]; IKBKB [PMID 8638164, 9744859, 10094049, 10606001, 10807933, 10838074 and 20 more].
- Found in complexes with one another: NFKB1, NFKBIA, RELA [PMID 9135156, 9556555, 9738011, 9751059, 11973130, 12620219 and 6 more].
- Found in complexes with one another: NFKB1, NFKBIB, RELA [PMID 9135156, 11973130, 12620219, 14743216, 15653317].
- Found in complexes with one another: NFKB1, NFKBIE, RELA [PMID 9135156, 11973130, 12620219, 14743216, 15653317].
- Found in complexes with one another: CHUK, IKBKB, IKBKG [PMID 9346485, 9751059, 9751060, 10893415, 11057907, 11971985 and 10 more].